Pathway: peptidoglycan recycling
Organism: Escherichia coli O81 (strain ED1a)

Class: Cell wall biogenesis

Member: Anhydro-N-acetylmuramic acid kinase, gene anmK (ECED1_1841), UniProt B7MVB8, EC 2.7.1.170
  1,6-anhydro-N-acetyl-beta-muramate + ATP + H2O = N-acetyl-D-muramate 6-phosphate + ADP + H(+) [RHEA:24952]
  Evidence for the pathway: by sequence model
Member: N-acetylmuramic acid 6-phosphate etherase, gene murQ (ECED1_2870), UniProt B7MY79, EC 4.2.1.126
  N-acetyl-D-muramate 6-phosphate + H2O = N-acetyl-D-glucosamine 6-phosphate + (R)-lactate [RHEA:26410]
  Function: Specifically catalyzes the cleavage of the D-lactyl ether substituent of MurNAc 6-phosphate, producing GlcNAc 6-phosphate and D-lactate. Together with AnmK, is also required for the utilization of anhydro-N-acetylmuramic acid (anhMurNAc) either imported from the medium or derived from its own cell wall murein, and thus plays a role in cell wall recycling.
  Evidence for the pathway: by sequence model
Member: N-acetyl-D-glucosamine kinase, gene nagK (ECED1_1262), UniProt B7MTP9, EC 2.7.1.59
  N-acetyl-D-glucosamine + ATP = N-acetyl-D-glucosamine 6-phosphate + ADP + H(+) [RHEA:17417]
  Evidence for the pathway: by sequence model
Member: Beta-hexosaminidase, gene nagZ (ECED1_1250), UniProt B7MTN7, EC 3.2.1.52
  Hydrolysis of terminal non-reducing N-acetyl-D-hexosamine residues in N-acetyl-beta-D-hexosaminides.
  Location: Cytoplasm
  Evidence for the pathway: by sequence model
